One subsystem of Konduru2020 - Genome-scale metabolic reconstruction and in silico analysis of rice leaf blight pathogen, Xanthomonas oryzae (BioModels MODEL1912100001), a genome-scale metabolic model of Xanthomonas oryzae: 6 reactions and 6 genes.

1. GLASE, EC 3.1.1.17
   D-Glucono-1,5-lactone + H2O => D-Gluconate + H+  (cytosol or cell or cytosol)
   Genes: XOO4276

2. SORBDH, EC 1.1.99.21
   FAD + D-Sorbitol => FADH2 + L-Sorbose  (cytosol or cell or cytosol)

3. SORBSDH, EC 1.1.1.123
   NADP+ + L-Sorbose => H+ + NADPH + L-sorbosone  (cytosol or cell or cytosol)

4. UKRXN6
   L-sorbosone => L-sorbosone 1,4-lactone  (cytosol or cell or cytosol)
   Note: spontaneous reaction

5. SORBNDH
   NADP+ + L-sorbosone 1,4-lactone => Ascorbate + 2 H+ + NADPH  (cytosol or cell or cytosol)
   Genes: XOO0700
   Note: no EC number assigned

6. PTSP2, EC 2.7.1.69
   Ascorbate + Protein N(pi)-phospho-L-histidine <=> L-Ascorbate 6-phosphate + 2 H+ + Protein-L-histidine  (cytosol or cell or cytosol)
   Genes: XOO1279 or XOO1282 or XOO2810 or XOO2812

Genes: XOO4276, XOO1279, XOO1282, XOO2810, XOO2812, XOO0700

Subsystem: Ascorbate Metabolism